GGC1 (SGD:S000002357)
Organism: Saccharomyces cerevisiae S288C
Type: Gene Ontology causal activity model

Annotated activities:
- GGC1 has guanine nucleotide transmembrane transporter activity [PMID 14998997]
- GGC1 acts in guanine nucleotide transport [PMID 14998997]
- GGC1 acts in intracellular iron ion homeostasis [PMID 14629196]
- GGC1 acts in transmembrane transport [PMID 14998997]
Other statements:
- GGC1 (located in mitochondrion) [PMID 16823961]